Aldh4a1 (MGI:MGI:2443883)
GO-CAM causal activity model. Organism: Mus musculus.

Annotated activities:
- Aldh4a1 has L-glutamate gamma-semialdehyde dehydrogenase (NAD+) activity [direct assay: PMID 23928095]
Other statements:
- Aldh4a1 (located in mitochondrion (part of brain)) [high throughput direct assay: PMID 14651853]
- Aldh4a1 (located in mitochondrion (part of heart)) [high throughput direct assay: PMID 14651853]
- Aldh4a1 (located in mitochondrion (part of liver)) [high throughput direct assay: PMID 14651853]
- Aldh4a1 (located in mitochondrion (part of metanephros)) [high throughput direct assay: PMID 14651853]
- Aldh4a1 (located in mitochondrion) [high throughput direct assay: PMID 18614015]